Pathway figure: Role of cytokines in Th1 and Th2 differentiation of lymphocytes
Paper: Pretreatment levels of circulating Th1 and Th2 cytokines, and their ratios, are associated with ER-negative and triple negative breast cancers. Chi-Chen Hong, et al. Breast Cancer Res Treat. ;139(2):477-488. PMC3912696, F1
Possible Homo sapiens genes, matched automatically to the figure's text: IL10, IFNG, TNF, CD4, CXCL9, CXCL10, CCL17, CCL22, CCL24

Caption: Role of cytokines in Th1 and Th2 differentiation of lymphocytes. CD4+ T-helper lymphocytes are able to augment both cellular and humoral immune responses. During an immune response, cytokines as a component of the microenvironment present during T-cell priming can influence the developmental pathway taken by responding naïve CD4+ T cells. The Th1 developmental pathway is largely driven by IL-12 activation, producing high levels of IFNγ and TNFα upon antigen stimulation, and is responsible for regulating cell-mediated immunity. The Th1 cytokine IFNγ also polarizes macrophages (innate immune cells) towards the M1 phenotype. Th2 differentiation, in contrast, is largely driven by IL-4 and is characterized by IL-4, IL-5, IL-10, and IL-13 secretion, which are primarily involved in the coordination of humoral immunity, eosinophilic inflammation, and control of helminth infections. The Th2 cytokines IL-4 and IL-13, as well as CCL2 from monocytes, drives macrophages toward M2 polarization leading to high expression of IL-10 and IL1RA. The Th1 and Th2 pathways are regulated by a balance of positive and antagonistic feedback loops. IFNγ enhances further Th1 development and suppresses Th2 differentiation, while IL-4 and IL-10 supports Th2 differentiation and suppresses Th1 differentiation. In addition, CD4+ CD25+ Foxp3+ T-regulatory cells (Tregs), a subset of CD4+ T cells, mediate general immune suppression and can drive macrophages toward “M2-like” phenotypes, which are important for the prevention of autoimmunity, but can suppress anti-tumor immunity [, , , ]
